# Nanchangmycin
KEGG compound C12047

Properties:
- Formula: C47H78O14. Na
- Exact mass: 889.5289
- Mol weight: 890.1036
- Sequence: 0 Man  1 Mte  2 Mtd  3 Mae  4 Mtn  5 Mtk  6 Mad  7 Mte  8 Man 9 Mak  10 Mtk  11 Mtd  12 Mtn  13 Mte  14 Mtn
- Type: PK
- Organism: Streptomyces nanchangensis
- Gene: 0-1 nanA1 [UP:Q7WTF5]; 2 nanA2 [UP:Q7WTF4]; 3-4 nanA3 [UP:Q7WTF3]; 5-6 nanA4 [UP:Q7WTF2]; 7-8 nanA5 [UP:Q7WTF1]; 9 nanA6 [UP:Q7WTF0]; 10 nanA7 [UP:Q7WTE3]; 11-12 nanA8 [UP:Q7WTD6]; 13 nanA9 [UP:Q7WTD8] nanA10 [UP:Q7WTE1]; 14 nanA11 [UP:Q7WTD7]

Classification:
- Glycosides > O-glycosides > Iridoid glycosides

Cross-references:
- CAS: 65101-87-3
- PubChem: 14202
- ChEBI: 29647
- NIKKAJI: J2.780.136F
